sulfoacetaldehyde degradation I (MetaCyc pathway; reactions matched in BKMS-react)

- phosphate butyryltransferase (EC 2.3.1.19) [Bacillus subtilis subsp. subtilis str. 168 yqiS]; phosphate propanoyltransferase (EC 2.3.1.222); phosphate acetyltransferase (EC 2.3.1.8) [Escherichia coli K-12 eutD, pta; Bacillus subtilis subsp. subtilis str. 168 pta]: acetyl-CoA + phosphate = CoA + acetyl phosphate
   note: natural substrates
   ids: KEGG R00230; MetaCyc PHOSACETYLTRANS-RXN; SABIO-RK 72; BRENDA BR44082
- sulfoacetaldehyde acetyltransferase (EC 2.3.3.15): acetyl phosphate + sulfite = 2-sulfoacetaldehyde + phosphate
   note: Xsc, gb:AF305552; natural substrates
   ids: KEGG R05651; MetaCyc RXN-2364; BRENDA BR47451
Gene names in square brackets are Swiss-Prot proteins with that EC number.